# Beta-ketothiolase deficiency
KEGG disease H01076
Also called: Alpha-methylacetoacetic aciduria
Category: Inherited metabolic disorder

Beta-ketothiolase deficiency/Alpha-methylacetoacetic aciduria is an autosomal recessive error of isoleucine and ketone body catabolism caused by a deficiency of mitochondrial acetoacetyl-CoA thiolase. The patients present with intermittent ketoacidotic episodes and urinary excretion of 2-methylacetoacetate, 2-methyl-3-hydroxybutyrate, and tiglylglycine.

Genes:
* ACAT1 (acetyl-CoA acetyltransferase 1)

Pathways:
* Valine, leucine and isoleucine degradation (hsa00280)

Classification:
* Human diseases in ICD-11 classification > 05 Endocrine, nutritional or metabolic diseases > Metabolic disorders > Inborn errors of metabolism > 5C50  Inborn errors of amino acid or other organic acid metabolism

Cross-references:
* ICD-11: 5C50.DY
* ICD-10: E72.2
* MeSH: C535434
* OMIM: 203750

References:
* Fukao T et al. Identification of three mutant alleles of the gene for mitochondrial acetoacetyl-coenzyme A thiolase. A complete analysis of two generations of a family with 3-ketothiolase deficiency. J Clin Invest 89:474-9 (1992) PMID:1346617
* Fukao T et al. Evidence for a structural mutation (347Ala to Thr) in a German family with 3-ketothiolase deficiency. Biochem Biophys Res Commun 179:124-9 (1991) PMID:1715688
* Wakazono A et al. Molecular, biochemical, and clinical characterization of mitochondrial acetoacetyl-coenzyme A thiolase deficiency in two further patients. Hum Mutat 5:34-42 (1995) PMID:7728148
